Ortholog: vesicle transport protein SEC22
KEGG ortholog K08517
Symbol: SEC22

## Pathways
  SNARE interactions in vesicular transport (map04130)
  Phagosome (map04145)
  Legionellosis (map05134)

## Functional classification
  KEGG Orthology (KO) > Brite Hierarchies > Protein families: genetic information processing > Membrane trafficking
  Membrane trafficking > SNARE > VAMP, Ykt6, Sec22 (R) > Sec22

## Genes in model organisms
  Homo sapiens (human): SEC22B
  Mus musculus (house mouse): Sec22b
  Drosophila melanogaster (fruit fly): Sec22
  Caenorhabditis elegans (nematode): sec-22
  Saccharomyces cerevisiae (budding yeast): SEC22
  Arabidopsis thaliana (thale cress): SEC22, AT5G52270
  Rattus norvegicus (rat): Sec22b
  Danio rerio (zebrafish): sec22ba, sec22bb
  Schizosaccharomyces pombe (fission yeast): sec22
  Oryza sativa japonica (Japanese rice): 4334384, 9270655, 9271327

## References
  Mancias JD and Goldberg J. The transport signal on Sec22 for packaging into COPII-coated vesicles is a conformational epitope. Mol Cell 26:403-14 (2007) doi:10.1016/j.molcel.2007.03.017
  Nakajima K et al. Involvement of BNIP1 in apoptosis and endoplasmic reticulum membrane fusion. EMBO J 23:3216-26 (2004) doi:10.1038/sj.emboj.7600333
